Curated chemical-gene interactions, Comparative Toxicogenomics Database
Organism: Homo sapiens

The compound results in increased expression of protein:
- BCL2L11 (PMID 14996839)

The compound results in increased expression of mRNA:
- VIP (PMID 2156696)

Interactions in context:
- BCL2L11 protein results in increased susceptibility to the compound (PMID 14996839)
- [1-Methyl-3-isobutylxanthine co-treated with the compound] results in increased activity of CFTR protein mutant form (PMID 15163550)
- [5-butyl-6-hydroxy-10-chlorobenzo(c)quinolizinium chloride co-treated with the compound] results in increased activity of CFTR protein mutant form (PMID 15163550)
- [Acetylcysteine results in increased susceptibility to the compound] which results in increased cleavage of PARP1 protein (PMID 38042493)
- the compound promotes the reaction [Capsaicin results in increased activity of TRPV1] (PMID 12886029)

Effects on cell and tissue processes:
- [the compound affects cellular response to X-ray] which results in decreased apoptotic process, in Blood, Cell Line, Tumor (PMID 38042493)
- the compound promotes the reaction [Dexamethasone results in increased apoptotic process], in T-Lymphocytes, Cell Line, Tumor (PMID 14996839)
- Acetylcysteine inhibits the reaction [[the compound affects cellular response to X-ray] which results in decreased apoptotic process], in Blood, Cell Line, Tumor (PMID 38042493)
- [Acetylcysteine results in increased susceptibility to the compound] which results in increased apoptotic process, in Blood, Cell Line, Tumor (PMID 38042493)
- [the compound affects cellular response to X-ray] which results in increased autophagy, in Blood, Cell Line, Tumor (PMID 38042493)
- the compound results in increased autophagy, in Blood, Cell Line, Tumor (PMID 38042493)
- Acetylcysteine inhibits the reaction [[the compound affects cellular response to X-ray] which results in increased autophagy], in Blood, Cell Line, Tumor (PMID 38042493)
- Acetylcysteine inhibits the reaction [the compound results in increased autophagy], in Blood, Cell Line, Tumor (PMID 38042493)
- 1,2-bis(2-aminophenoxy)ethane N,N,N',N'-tetraacetic acid acetoxymethyl ester inhibits the reaction [Acetylcysteine inhibits the reaction [[the compound affects cellular response to X-ray] which results in decreased cell death]], in Blood, Cell Line, Tumor (PMID 38042493)
- [the compound affects cellular response to X-ray] which results in decreased cell death, in Blood, Cell Line, Tumor (PMID 38042493)
- [the compound affects cellular response to X-ray] which results in decreased cell death, in Blood, Tumor Cells, Cultured (PMID 38042493)
- the compound inhibits the reaction [Doxorubicin results in increased cell death], in Blood, Cell Line, Tumor (PMID 38042493)
- Acetylcysteine inhibits the reaction [[the compound affects cellular response to X-ray] which results in decreased cell death], in Blood, Cell Line, Tumor (PMID 38042493)
- Acetylcysteine inhibits the reaction [[the compound affects cellular response to X-ray] which results in decreased cell death], in Blood, Tumor Cells, Cultured (PMID 38042493)
- Acetylcysteine inhibits the reaction [the compound inhibits the reaction [Doxorubicin results in increased cell death]], in Blood, Cell Line, Tumor (PMID 38042493)
- [Acetylcysteine results in increased susceptibility to the compound] which results in increased cell death, in Blood, Cell Line, Tumor (PMID 38042493)
- benzyloxycarbonyl-valyl-alanyl-aspartic acid inhibits the reaction [Acetylcysteine inhibits the reaction [[the compound affects cellular response to X-ray] which results in decreased cell death]], in Blood, Cell Line, Tumor (PMID 38042493)
- benzyloxycarbonyl-valyl-alanyl-aspartic acid inhibits the reaction [[Acetylcysteine results in increased susceptibility to the compound] which results in increased cell death], in Blood, Cell Line, Tumor (PMID 38042493)
- Edetic Acid inhibits the reaction [Acetylcysteine inhibits the reaction [[the compound affects cellular response to X-ray] which results in decreased cell death]], in Blood, Cell Line, Tumor (PMID 38042493)
- RAPGEF3 protein affects the reaction [Acetylcysteine inhibits the reaction [[the compound affects cellular response to X-ray] which results in decreased cell death]], in Blood, Cell Line, Tumor (PMID 38042493)
- Ruthenium Red inhibits the reaction [Acetylcysteine inhibits the reaction [[the compound affects cellular response to X-ray] which results in decreased cell death]], in Blood, Cell Line, Tumor (PMID 38042493)
- [the compound co-treated with Acetylcysteine] affects cellular calcium ion homeostasis, in Blood, Cell Line, Tumor (PMID 38042493)
- [[the compound co-treated with Acetylcysteine] affects cellular calcium ion homeostasis] which results in increased abundance of Calcium, in Blood, Cell Line, Tumor (PMID 38042493)
- the compound affects cellular response to X-ray, in Blood, Cell Line, Tumor (PMID 38042493)
- the compound affects cellular response to X-ray, in Blood, Tumor Cells, Cultured (PMID 38042493)
- [the compound affects cellular response to X-ray] which results in decreased cleavage of PARP1 protein, in Blood, Cell Line, Tumor (PMID 38042493)
- [the compound affects cellular response to X-ray] which results in decreased membrane depolarization, in Blood, Cell Line, Tumor, Mitochondria (PMID 38042493)
- [the compound affects cellular response to X-ray] which results in increased abundance of Reactive Oxygen Species, in Blood, Cell Line, Tumor (PMID 38042493)
- Acetylcysteine inhibits the reaction [[the compound affects cellular response to X-ray] which results in decreased cleavage of PARP1 protein], in Blood, Cell Line, Tumor (PMID 38042493)
- Acetylcysteine inhibits the reaction [[the compound affects cellular response to X-ray] which results in decreased membrane depolarization], in Blood, Cell Line, Tumor, Mitochondria (PMID 38042493)
- Acetylcysteine inhibits the reaction [[the compound affects cellular response to X-ray] which results in increased abundance of Reactive Oxygen Species], in Blood, Cell Line, Tumor (PMID 38042493)
- the compound affects reactive oxygen species metabolic process, in Blood, Cell Line, Tumor (PMID 38042493)
- [the compound affects reactive oxygen species metabolic process] which results in increased abundance of Reactive Oxygen Species, in Blood, Cell Line, Tumor (PMID 38042493)
- Acetylcysteine inhibits the reaction [[the compound affects reactive oxygen species metabolic process] which results in increased abundance of Reactive Oxygen Species], in Blood, Cell Line, Tumor (PMID 38042493)

Compound: 8-((4-chlorophenyl)thio)cyclic-3',5'-AMP (MeSH C015929)
